RCC1 (Homo sapiens): relations recorded in PhosphoSitePlus

RCC1 has its phosphorylation controlled by CDK1 [PMID 15203004, 15302935, 17081983, 17287340, 17494752, 17855385 and 44 more].